Organism: Escherichia coli O6:K15:H31 (strain 536 / UPEC)

Sub-pathway: GMP from XMP (L-Gln route)
Step 1 of 1: GMP synthase [glutamine-hydrolyzing], gene guaA (ECP_2509), UniProt Q0TEY1, EC 6.3.5.2
  XMP + L-glutamine + ATP + H2O = GMP + L-glutamate + AMP + diphosphate + 2 H(+) [RHEA:11680]
  Function: Catalyzes the synthesis of GMP from XMP.
  Evidence for the pathway: by sequence model

Pathway: GMP biosynthesis (purine metabolism) in Escherichia coli O6:K15:H31 (strain 536 / UPEC).
